Reaction: Vanillactic acid (MNXM14582) [side 1] = Vanillactic acid (MNXM14582) [side 2]
Mass and charge balanced. Transport between compartments.
Compounds:
- Vanillactic acid (MNXM14582; chebi:88526), C10H12O5, charge 0, SMILES COC1=C(O)C=CC(CC(O)C(=O)O)=C1

The same reaction in each source database:
- BiGG: Vanil-Lactate [model boundary] = Vanil-Lactate [extracellular]
- BiGG: Vanil-Lactate [extracellular] = Vanil-Lactate [cytosol]
- VMH: Vanil-Lactate [cytosol] => Vanil-Lactate [extracellular]

Names: Exchange of Vanil-Lactate; Secretion of Vanil-Lactate

Source identifiers: BiGG EX_vanillac_e, BiGG VANILLACte, VMH VANILLACte
MetaNetX MNXR157224
